hv (cpd30058) in ModelSEED biochemistry

Formed in:
- hv [outside] <=> hv [inside] (rxn34294)
Consumed in:
- 2 H2O + 2 NADP + 3 ADP + 3 Phosphate + 8 hv <=> 3 ATP + 2 NADPH + O2 + 2 H+ (rxn34325)
- hv <=> (nothing) (rxn34326)
- H2O + NADP + 4 hv <=> NADPH + 0.5 O2 + H+ (rxn34327)
- 2 ADP + 2 Phosphate + 2 hv <=> 2 ATP (rxn34329)